iECBD_1354: Intracellular demand
Organism: Escherichia coli 'BL21-Gold(DE3)pLysS AG'
7 reactions.

Boundary reactions, cytosol, leaves the system: P-Cresol; 5'-deoxyribose; Aminoacetaldehyde; S-Adenosyl-4-methylthio-2-oxobutanoate; (2R,4S)-2-methyl-2,3,3,4-tetrahydroxytetrahydrofuran; Oxamate.

Boundary reactions, periplasm, leaves the system: 2 3 2'3' Tetrakis beta hydroxymyristoyl D glucosaminyl 1 6 beta D glucosamine 1 4' bisphosphate.